Causal activity model. Organism: Mus musculus.

1. activity of Kcnj8 [PMID 11984590]
   is causally upstream of or within coronary vasculature development [PMID 11984590]
2. activity of Kcnj8 [PMID 11984590]
   is causally upstream of or within response to xenobiotic stimulus [PMID 11984590]
3. activity of Kcnj8 [PMID 11984590]
   is causally upstream of or within vasodilation [PMID 11984590]
4. activity of Kcnj8 [PMID 11984590]
   is causally upstream of or within vasculature development [PMID 11984590]

Gene products: Kcnj8

Model: Kcnj8 mouse PMID:11984590